Possible Homo sapiens genes, matched automatically to the figure's text: GPX2, CAT, FDX1

Caption: The Nrf2 signaling pathway participates in both ferroptosis and cuproptosis. (Created with Biorender.com )
Paper: The cross-talk and interplay between ferroptosis and cuproptosis in tumor and therapeutics. Xiangting Zhou, et al. Cell Oncol (Dordr). 2026 Feb;49(1). PMC12783240, F5
Pathway figure: Nrf2 signaling pathway participates in both ferroptosis and cuproptosis
